Complex: Nmi-Rpa2-Rrn3 complex
Species: Mus musculus
Database: CORUM
Functions: rRNA transcription
Purification: coimmunoprecipitation
Reference: PMID 15558034

Subunits (3):
- Nmi (N-myc (and STAT) interactor): N-myc-interactor 
- Rpa2 (replication protein A2): Replication protein A 32 kDa subunit
- Rrn3 (RRN3 RNA polymerase I transcription factor homolog (yeast)): RNA polymerase I-specific transcription initiation factor RRN3
